spiroxatrine
Cavia porcellus, Comparative Toxicogenomics Database, MeSH C018387

Effects on cell and tissue processes:
- spiroxatrine inhibits the reaction [Serotonin results in increased negative regulation of colon smooth muscle contraction], in Colon (PMID 7556392)
